Fatty Acid Synthesis in Staphylococcus aureus subsp. aureus N315
Subsystem of iSB619, a genome-scale metabolic model of Staphylococcus aureus subsp. aureus N315. It holds 13 reactions and 2 genes.

1. B-ketoacyl synthetase (octadecanoate) (KAS13), EC 2.3.1.41
   Acetyl-CoA + 23 H+ + 8 Malonyl CoA + 16 NADPH → 8 CO2 + 9 CoA + 7 H2O + 16 NADP+ + Octadecanoate (n-C18:0)  (cytosol)
   Genes: SA_RS04780 and SA_RS04785
   MetaNetX MNXR100911

2. B-ketoacyl synthetase (n-C18:1) (KAS17)
   Acetyl-CoA + 22 H+ + 8 Malonyl CoA + 15 NADPH → 8 CO2 + 9 CoA + 7 H2O + 15 NADP+ + Octadecenoate (n-C18:1)  (cytosol)
   Genes: SA_RS04780 and SA_RS04785
   MetaNetX MNXR100915

3. B-ketoacyl synthetase (Iso-C14:0) (KAS1), EC 2.3.1.41
   14 H+ + Isobutyryl-CoA + 5 Malonyl CoA + 10 NADPH → 5 CO2 + 6 CoA + Fatty acid (Iso-C14:0) + 4 H2O + 10 NADP+  (cytosol)
   Genes: SA_RS04780 and SA_RS04785
   MetaNetX MNXR100907

4. B-ketoacyl synthetase (Iso-C15:0) (KAS3), EC 2.3.1.41
   14 H+ + Isovaleryl-CoA + 5 Malonyl CoA + 10 NADPH → 5 CO2 + 6 CoA + Fatty acid (Iso-C15:0) + 4 H2O + 10 NADP+  (cytosol)
   Genes: SA_RS04780 and SA_RS04785
   MetaNetX MNXR100919

5. B-ketoacyl synthetase (Anteiso-C15:0) (KAS4), EC 2.3.1.41
   2-Methylbutanoyl-CoA + 14 H+ + 5 Malonyl CoA + 10 NADPH → 5 CO2 + 6 CoA + Fatty acid (Anteiso-C15:0) + 4 H2O + 10 NADP+  (cytosol)
   Genes: SA_RS04780 and SA_RS04785
   MetaNetX MNXR100920

6. B-ketoacyl synthetase (Iso-C16:1) (KAS5), EC 2.3.1.41
   16 H+ + Isobutyryl-CoA + 6 Malonyl CoA + 11 NADPH → 6 CO2 + 7 CoA + Fatty acid (Iso-C16:1) + 5 H2O + 11 NADP+  (cytosol)
   Genes: SA_RS04780 and SA_RS04785
   MetaNetX MNXR100921

7. B-ketoacyl synthetase (Iso-C16:0) (KAS6), EC 2.3.1.41
   17 H+ + Isobutyryl-CoA + 6 Malonyl CoA + 12 NADPH → 6 CO2 + 7 CoA + Fatty acid (iso-C16:0) + 5 H2O + 12 NADP+  (cytosol)
   Genes: SA_RS04780 and SA_RS04785
   MetaNetX MNXR100922

8. B-ketoacyl synthetase (n-C16:1) (KAS7)
   Acetyl-CoA + 19 H+ + 7 Malonyl CoA + 13 NADPH → 7 CO2 + 8 CoA + 6 H2O + Hexadecenoate (n-C16:1) + 13 NADP+  (cytosol)
   Genes: SA_RS04780 and SA_RS04785
   MetaNetX MNXR100923

9. B-ketoacyl synthetase (Anteiso-C17:1) (KAS10), EC 2.3.1.41
   2-Methylbutanoyl-CoA + 16 H+ + 6 Malonyl CoA + 11 NADPH → 6 CO2 + 7 CoA + Fatty acid (Anteiso-C17:1) + 5 H2O + 11 NADP+  (cytosol)
   Genes: SA_RS04780 and SA_RS04785
   MetaNetX MNXR100908

10. B-ketoacyl synthetase (palmitate, n-C16:0) (KAS8), EC 2.3.1.85, 2.3.1.41
   Acetyl-CoA + 20 H+ + 7 Malonyl CoA + 14 NADPH → 7 CO2 + 8 CoA + 6 H2O + Hexadecanoate (n-C16:0) + 14 NADP+  (cytosol)
   Genes: SA_RS04780 and SA_RS04785
   MetaNetX MNXR100924

11. B-ketoacyl synthetase (Iso-C17:1) (KAS9), EC 2.3.1.41
   16 H+ + Isovaleryl-CoA + 6 Malonyl CoA + 11 NADPH → 6 CO2 + 7 CoA + Fatty acid (Iso-C17:1) + 5 H2O + 11 NADP+  (cytosol)
   Genes: SA_RS04780 and SA_RS04785
   MetaNetX MNXR100925

12. B-ketoacyl synthetase (Iso-C17:0) (KAS11), EC 2.3.1.41
   17 H+ + Isovaleryl-CoA + 6 Malonyl CoA + 12 NADPH → 6 CO2 + 7 CoA + Fatty acid (Iso-C17:0) + 5 H2O + 12 NADP+  (cytosol)
   Genes: SA_RS04780 and SA_RS04785
   MetaNetX MNXR100909

13. B-ketoacyl synthetase (Anteiso-C17:0) (KAS12), EC 2.3.1.41
   2-Methylbutanoyl-CoA + 17 H+ + 6 Malonyl CoA + 12 NADPH → 6 CO2 + 7 CoA + Fatty acid (Anteiso-C17:0) + 5 H2O + 12 NADP+  (cytosol)
   Genes: SA_RS04780 and SA_RS04785
   MetaNetX MNXR100910

Genes: SA_RS04780, SA_RS04785